The Role of Gut Microbiota in Diabetic Retinopathy
Recent Insights into the Role of Gut Microbiota in Diabetic Retinopathy. Jinghua Jiao, et al. J Inflamm Res. 2021;14:6929-6938. PMC8687677, F1

Gut microbiota modulates inflammation and immune mechanism of hyperglycemia-induced DR. Gut microbiota dysbiosis under hyperglycemia with type 2 diabetes (T2DM) causes bacterial translocation and gram-negative bacteria increase allowing accumulated production of LPS into blood circulation. Elevated LPS level activates NF-κB through TLR-4-MyD88, increases the expression of IL-6 and TNF-α, and also can deregulate the innate and adaptive immune response. Increased Hp can induce the expression of IL-6 and TNF-α, and IL-6 can cause damage to vascular endothelial cells. The increasing abundance of E. coli in the microbiome of patients with T2DM will lead to the generation of oxygen free radicals, causing neuronal cell apoptosis and extensive damage to retinal endothelial cells, and promote the development of DR. Gut microbiota associates with the serum levels of TMAO, which promotes vascular inflammation by activating inflammasome, NLRP3, through reactive oxygen species (ROS) signaling pathway. Further, the NLRP3 inflammasome modulates the structure and function of BRB to induce damage of retina. Patients with T2DM commonly have a moderate degree of gut microbial dysbiosis, the abundance of some bacteria that produce butyrate reduction, and impact the levels of SCFA. SCFA production by colonic fermentation, which binds to the GPR43, regulates inflammation and GLP-1 secretion, and further influences the development of DR.

Candidate Homo sapiens genes, from OCR of the figure and alias matching: NLRP3, TLR4, MYD88, HP
Candidate Mus musculus genes, from OCR of the figure and alias matching: Nlrp3, Myd88, Hp
